Soman
Callithrix jacchus, Comparative Toxicogenomics Database, MeSH D012999

Soman results in decreased activity of protein:
- ACHE (PMID 20144889)

Interactions in context:
- Pyridostigmine Bromide inhibits the reaction [Soman results in decreased activity of ACHE protein] (PMID 20144889)
